EC 1.8.1.4, dihydrolipoyl dehydrogenase (SABIO-RK enzyme)
Other names: protein-N6-(dihydrolipoyl)lysine:NAD+ oxidoreductase; LDP-Glc; LDP-Val; dehydrolipoate dehydrogenase; diaphorase; dihydrolipoamide dehydrogenase; dihydrolipoamide:NAD+ oxidoreductase; dihydrolipoic dehydrogenase; dihydrothioctic dehydrogenase; lipoamide dehydrogenase (NADH); lipoamide oxidoreductase (NADH); lipoamide reductase; lipoamide reductase (NADH); lipoate dehydrogenase; lipoic acid dehydrogenase; lipoyl dehydrogenase; protein-6-N-(dihydrolipoyl)lysine:NAD+ oxidoreductase
Class: Oxidoreductases > Acting on a sulfur group of donors > With NAD(+) or NADP(+) as acceptor

Reactions measured:
- NAD+ + Dihydrolipoamide <-> NADH + H+ + Lipoamide
- Pyruvate + NAD+ + Coenzyme A <-> NADH + H+ + CO2 + Acetyl-CoA
- NADP+ + Dihydrolipoylprotein <-> H+ + NADPH + Lipoylprotein
- NADP+ + Dihydrolipoamide <-> H+ + NADPH + Lipoamide
- 3 NADH + H+ + Cr(VI) <-> 3 NAD+ + Cr(III)
- NADH + H+ + Lipoate <-> NAD+ + Dihydrolipoate
- NADH + H+ + Nepsilon-Lipoyllysine <-> NAD+ + Nepsilon-Dihydrolipoyllysine
- NAD+ + Dihydrolipoylprotein <-> NADH + H+ + Lipoylprotein
- NAD+ + N-alpha-(D,L-1,2-dithiolane-3-pentanoyl)-N-[Tris(hydroxymethyl)methyl] glycinamide <-> NADH + H+ + Oxidized N-alpha-(D,L-1,2-dithiolane-3-pentanoyl)-N-[Tris(hydroxymethyl)methyl] glycinamide
- NAD+ + N-gamma-(D,L-1,2-dithiolane-3-pentanoyl)-N-[Tris(hydroxymethyl)methyl] butanamide <-> NADH + H+ + Oxidized N-alpha-(D,L-1,2-dithiolane-3-pentanoyl)-N-[Tris(hydroxymethyl)methyl] butanamide
- NAD+ + N-gamma-(D-1,2-dithiolane-3-pentanoyl)-N-[Tris(hydroxymethyl)methyl] butanamide <-> NADH + H+ + Oxidized N-alpha-(D-1,2-dithiolane-3-pentanoyl)-N-[Tris(hydroxymethyl)methyl] butanamide
- NAD+ + N-alpha-(benzyloxycarbonyl)-N-omega-(D,L-1,2-dithiolane-3-pentanoyl)-L-lysine <-> NADH + H+ + Oxidized N-alpha-(benzyloxycarbonyl)-N-omega-(D,L-1,2-dithiolane-3-pentanoyl)-L-lysine
- NADH + H+ + (R)-Lipoic acid <-> NAD+ + (R)-Dihydrolipoic acid
- NADH + H+ + (S)-Lipoic acid <-> NAD+ + (S)-Dihydrolipoic acid
- NADH + H+ + 1,2-Diselenolane-3-pentanoic acid <-> NAD+ + 6,8-Diselenyloctanoic acid
- NADH + H+ + 1,2-Dithiolanecaproic acid <-> NAD+ + 7,9-Dimercaptononanoic acid
- NADH + H+ + Bisnorlipoic acid <-> NAD+ + 4,6-Dimercaptohexanoic acid
- NADH + H+ + Tetranorlipoic acid <-> NAD+ + 2,4-Dimercaptobutanoic acid